Vinyl cyanide (cpd01368) in ModelSEED biochemistry

formula C3H3N, charge 0, mass 53.0; SMILES C=CC#N; InChIKey NLHHRLWOUZZQLW-UHFFFAOYSA-N

Synonyms: Acrylonitrile; Propenenitrile; acrylonitrile

KEGG C01998; MetaCyc ACRYLONITRILE

Formed in:
- Acrylamide => H2O + Vinyl cyanide (rxn03680, EC 4.2.1.84)
- Vinyl cyanide [inside] <=> Vinyl cyanide [outside] (rxn33678)
Consumed in:
- 2 H2O + Vinyl cyanide => NH3 + Acrylate (rxn03659, EC 3.5.5.7)
- Vinyl cyanide => NH3 + Acrylate (rxn30758)